MNXR186241: reaction in the MetaNetX namespace

Reaction: toluquinol + Flavin + H2O = 3-methylphenol + Reduced flavin + O2
Not balanced or not checked.

The same reaction in each source database:
- ModelSEED rxn45330: O2 + m-Cresol + Reduced flavin = H2O + H+ + Flavin + 1,4-dihydroxy-2-methylbenzene
